MNXR165391: dihydrochelirubine 12-monooxygenase

Reaction: reduced [NADPH--hemoprotein reductase] + dihydrochelirubine + O2 = oxidized [NADPH--hemoprotein reductase] + 12-hydroxydihydrochelirubine + H2O
Not balanced or not checked.
Compounds:
- reduced [NADPH--hemoprotein reductase] (MNXM1090405; rheaG:11964)
- dihydrochelirubine (MNXM1555; chebi:17789), C21H17NO5, charge 0, SMILES COC1=CC2=C(OCO2)C2=C1C1=C(C3=C(C=C1)C=C1OCOC1=C3)N(C)C2
- O2 (MNXM735438; chebi:15379), O2, charge 0, SMILES O=O
- oxidized [NADPH--hemoprotein reductase] (MNXM1090406; rheaG:11965)
- 12-hydroxydihydrochelirubine (MNXM2312; chebi:15716), C21H17NO6, charge 0, SMILES COC1=CC2=C(OCO2)C2=C1C1=C(C3=C(C=C4OCOC4=C3)C(O)=C1)N(C)C2
- H2O (WATER; mnx:WATER), H2O, charge 0, SMILES [H]O[H]
EC numbers: 1.14.14.101 (dihydrochelirubine 12-monooxygenase)

The same reaction in each source database:
- Rhea 10156: dihydrochelirubine + reduced [NADPH--hemoprotein reductase] + O2 = 12-hydroxydihydrochelirubine + oxidized [NADPH--hemoprotein reductase] + H2O + H(+)
